Curated chemical-gene interactions, Comparative Toxicogenomics Database
Organism: Homo sapiens

The compound results in decreased expression of mRNA:
- SP3, VEGFC (PMID 24907531)

Compound: mithramycin SK (MeSH C520007)
